# Scymnol
KEGG compound C16260
Also called: 5beta-Scymnol; 5beta-Cholestane-3alpha,7alpha,12alpha,24,26,27-hexol

## Properties
* Formula: C27H48O6
* Exact mass: 468.3451
* Mol weight: 468.67

## Reactions
* 3'-Phosphoadenylyl sulfate + Scymnol <=> Adenosine 3',5'-bisphosphate + 5beta-Scymnol sulfate (R07798, EC 2.8.2.32)

## Classification
* Lipids > ST  Sterol lipids > ST04 Bile acids and derivatives > ST0403 C27 bile acids, alcohols, and derivatives

## Cross-references
* CAS: 6785-34-8
* PubChem: 47205568
* ChEBI: 50106
* LIPIDMAPS: LMST04030173
* NIKKAJI: J8.438G
